Reaction: H2O + Laminaribiose <-> 2 beta-D-Glucose (SABIO-RK)

Candida albicans: glucan 1,3-beta-glucosidase (EC 3.2.1.58), XOG1 (P29717). Source: Hydrolase and transferase activities of the beta-1,3-exoglucanase of Candida albicans (PMID 10469155).
  Laminaribiose + H2O => beta-D-Glucose; rate law Michaelis-Menten; pH 5.6, 30 °C; kcat 80 s^-1, kcat/Km(Laminaribiose) 3500 M^-1 s^-1, Km(Laminaribiose) 0.023 M, concentration(Laminaribiose) 0.0002 to 0.008 M
Hordeum vulgare: beta-glucosidase (EC 3.2.1.21).
  Laminaribiose + H2O => beta-D-Glucose; pH 5, 35 °C; Km(Laminaribiose) 0.003 M, concentration(Laminaribiose) 0.0005 to 0.01 M
Hordeum vulgare: beta-mannosidase (EC 3.2.1.25), B5A496. Source: Rice family GH1 glycoside hydrolases with beta-D-glucosidase and beta-D-mannosidase activities (PMID 19766588).
  H2O + Laminaribiose => beta-D-Glucose; tissue germ; rate law Michaelis-Menten; recombinant; pH 4, 30 °C; Km(Laminaribiose) 0.0047 ± 0.0004 M, kcat/Km(Laminaribiose) 2300 ± 60 M^-1 s^-1, concentration(Laminaribiose) 0.0001 to 0.09 M, concentration(unknown compound) 2e-08 to 1e-07 M, kcat 11.3 ± 0.03 s^-1
Hordeum vulgare: glucan 1,4-beta-glucosidase (EC 3.2.1.74), Q42835. Source: Substrate binding and catalytic mechanism of a barley beta-D-Glucosidase/(1,4)-beta-D-glucan exohydrolase (PMID 9556600).
  Laminaribiose + H2O => beta-D-Glucose; tissue seedling; rate law Michaelis-Menten; pH 5, 37 °C; Km(Laminaribiose) 0.00537 ± 0.00038 M, kcat/Km(Laminaribiose) 2630 ± 10 M^-1 s^-1, kcat 14.14 ± 1.02 s^-1
Oryza sativa: beta-glucosidase (EC 3.2.1.21).
  H2O + Laminaribiose => beta-D-Glucose; rate law Michaelis-Menten; recombinant; pH 5, 30 °C; kcat/Km(Laminaribiose) 1700 M^-1 s^-1, kcat 6.17 ± 0.19 s^-1, Km(Laminaribiose) 0.0036 ± 0.0003 M, concentration(Laminaribiose) 0.00072 to 0.018 M
Oryza sativa: beta-glucosidase (EC 3.2.1.21), BGLU26 (A3BMZ5). Source: Rice family GH1 glycoside hydrolases with beta-D-glucosidase and beta-D-mannosidase activities (PMID 19766588).
  H2O + Laminaribiose => beta-D-Glucose; tissue seedling; rate law Michaelis-Menten; recombinant; pH 4.5, 40 °C; concentration(Laminaribiose) 0.0001 to 0.09 M, concentration(unknown compound) 2e-08 to 1e-07 M, kcat 0.61 ± 0.02 s^-1, Km(Laminaribiose) 0.00086 ± 7e-05 M, kcat/Km(Laminaribiose) 700 ± 60 M^-1 s^-1
Oryza sativa: beta-glucosidase (EC 3.2.1.21), BGLU7 (Q75I93). Source: Beta-glucosidase, exo-beta-glucanase and pyridoxine transglucosylase activities of rice BGlu1 (PMID 14692878).
  H2O + Laminaribiose => beta-D-Glucose; rate law Michaelis-Menten; recombinant; pH 5, 30 °C; kcat 31.9 ± 3.1 s^-1, Km(Laminaribiose) 0.00205 ± 0.0001 M, kcat/Km(Laminaribiose) 1.57e+04 ± 1900 M^-1 s^-1
Oryza sativa: beta-glucosidase (EC 3.2.1.21), BGLU7 (Q75I93). Source: Structural and enzymatic characterization of Os3BGlu6, a rice beta-glucosidase hydrolyzing hydrophobic glycosides and (1->3)- and (1->2)-linked disaccharides (PMID 19587102).
  H2O + Laminaribiose => beta-D-Glucose
  values for wildtype BGLu6, pH 5.0, 30.0 °C: Km(Laminaribiose) 0.0036 M, kcat(Laminaribiose) 6.17 s^-1, kcat/Km(Laminaribiose) 1700 M^-1 s^-1
  values for wildtype BGLu7, pH 5.0, 30.0 °C: kcat/Km(Laminaribiose) 1.57e+04 M^-1 s^-1
Oryza sativa: beta-glucosidase (EC 3.2.1.21), BGLU8 (Q75I94). Source: Rice family GH1 glycoside hydrolases with beta-D-glucosidase and beta-D-mannosidase activities (PMID 19766588).
  Laminaribiose + H2O => beta-D-Glucose; tissue seedling; rate law Michaelis-Menten; recombinant; pH 5, 30 °C; Km(Laminaribiose) 0.00032 ± 7e-05 M, kcat/Km(Laminaribiose) 3.6e+04 ± 8000 M^-1 s^-1, kcat 11.1 ± 0.3 s^-1, concentration(Laminaribiose) 0.0001 to 0.09 M, concentration(unknown compound) 2e-08 to 1e-07 M